# aspartyl protease family protein
KEGG ortholog K22683
Symbol: APF2, CDR1, ASPG, PCS1, AED, UND
EC: 3.4.23.-

## Functional classification
KEGG Orthology (KO) > Brite Hierarchies > Protein families: metabolism > Peptidases and inhibitors
Peptidases and inhibitors > Aspartic peptidases > Family A1: pepsin family

## Genes in model organisms
Arabidopsis thaliana (thale cress): AT1G01300, AT1G09750, AT1G25510, AT1G31450, AT1G64830, AT1G66180, AT1G79720, AT2G03200, AT2G23945, AT2G28010, AT2G28030, AT2G28040, AT2G28220, AT2G28225, AT2G35615, AT2G39710, AT2G42980, ASPG1, AT3G20015, AT3G25700, AT3G52500, AT3G54400, AT3G59080, AT3G61820, UND, AT4G16563, AT4G30030, AT4G30040, PCS1, AT5G07030, AT5G10760, AT5G10770, AT5G24820, CDR1, AT5G37540, AT5G45120
Oryza sativa japonica (Japanese rice): 107275337, 107275570, 107275688, 107276269, 136351809, 4323872, 4325476, 4325964, 4327509, 4329142, 4330554, AP25, 4332395, 4332657, 4332658, 4335980, 4336513, 4337402, 4337460, 4339784, 4340840, 4343462, 4344165, 4345125, 4345799, 4347098, 4347231, 4347403, 9271549

## Cross-references
GO: 0004190

## References
Li Y et al. Aspartyl Protease-Mediated Cleavage of BAG6 Is Necessary for Autophagy and Fungal Resistance in Plants. Plant Cell 28:233-47 (2016) doi:10.1105/tpc.15.00626
Nelson DC et al. Karrikins enhance light responses during germination and seedling development in Arabidopsis thaliana. Proc Natl Acad Sci U S A 107:7095-100 (2010) doi:10.1073/pnas.0911635107
Xia Y et al. An extracellular aspartic protease functions in Arabidopsis disease resistance signaling. EMBO J 23:980-8 (2004) doi:10.1038/sj.emboj.7600086
Ge X et al. An Arabidopsis aspartic protease functions as an anti-cell-death component in reproduction and embryogenesis. EMBO Rep 6:282-8 (2005) doi:10.1038/sj.embor.7400357
Shen W et al. Arabidopsis Aspartic Protease ASPG1 Affects Seed Dormancy, Seed Longevity and Seed Germination. Plant Cell Physiol 59:1415-1431 (2018) doi:10.1093/pcp/pcy070
